Organism: Geobacillus sp. (strain WCH70)

Member: Pyridoxal 5'-phosphate synthase subunit PdxS, gene pdxS (GWCH70_0011), UniProt C5D337, EC 4.3.3.6
  aldehydo-D-ribose 5-phosphate + D-glyceraldehyde 3-phosphate + L-glutamine = pyridoxal 5'-phosphate + L-glutamate + phosphate + 3 H2O + H(+) [RHEA:31507]
  Evidence for the pathway: by sequence model
Member: Pyridoxal 5'-phosphate synthase subunit PdxT, gene pdxT (GWCH70_0012), UniProt C5D338, EC 4.3.3.6, 3.5.1.2
  aldehydo-D-ribose 5-phosphate + D-glyceraldehyde 3-phosphate + L-glutamine = pyridoxal 5'-phosphate + L-glutamate + phosphate + 3 H2O + H(+) [RHEA:31507]
  L-glutamine + H2O = L-glutamate + NH4(+) [RHEA:15889]
  Function: Catalyzes the hydrolysis of glutamine to glutamate and ammonia as part of the biosynthesis of pyridoxal 5'-phosphate. The resulting ammonia molecule is channeled to the active site of PdxS.
  Evidence for the pathway: by sequence model

Pathway: pyridoxal 5'-phosphate biosynthesis (cofactor biosynthesis) in Geobacillus sp. (strain WCH70).
